SEED subsystem: L-rhamnose utilization

Functional roles, each with the reactions it catalyses.

Rhamnulokinase (EC 2.7.1.5)
  ATP + L-Lyxulose <=> ADP + H+ + L-Xylulose 1-phosphate (rxn01390)
  ATP + L-Rhamnulose <=> ADP + H+ + L-Rhamnulose 1-phosphate (rxn02161)
Lactaldehyde reductase (EC 1.1.1.77)
  NAD + 1,2-Propanediol <=> NADH + H+ + L-Lactaldehyde (rxn01615)
Lactaldehyde dehydrogenase involved in fucose or rhamnose utilization (EC 1.2.1.22)
  H2O + NAD + L-Lactaldehyde => NADH + 2 H+ + L-Lactate (rxn01053)
Predicted lactaldehyde dehydrogenase (EC 1.2.1.22)
  H2O + NAD + L-Lactaldehyde => NADH + 2 H+ + L-Lactate (rxn01053)
  L-Rhamnulose 1-phosphate <=> Glycerone-phosphate + L-Lactaldehyde (rxn01621)
Predicted rhamnulose-1-phosphate aldolase (EC 4.1.2.19)
  H2O + NAD + L-Lactaldehyde => NADH + 2 H+ + L-Lactate (rxn01053)
  L-Rhamnulose 1-phosphate <=> Glycerone-phosphate + L-Lactaldehyde (rxn01621)
Rhamnulose-1-phosphate aldolase (EC 4.1.2.19)
  L-Rhamnulose 1-phosphate <=> Glycerone-phosphate + L-Lactaldehyde (rxn01621)
L-rhamnose isomerase (EC 5.3.1.14)
  L-Rhamnose <=> L-Rhamnulose (rxn01761)
Predicted rhamnose oligosaccharide ABC transport system, permease component
  H2O [inside] + ATP [inside] + Maltose [outside] => ADP [inside] + Phosphate [inside] + H+ [inside] + Maltose [inside] (rxn05170)
  H2O [inside] + ATP [inside] + LACT [outside] => ADP [inside] + Phosphate [inside] + H+ [inside] + LACT [inside] (rxn05598)
Predicted rhamnose oligosaccharide ABC transport system, permease component 2
  H2O [inside] + ATP [inside] + Maltose [outside] => ADP [inside] + Phosphate [inside] + H+ [inside] + Maltose [inside] (rxn05170)
  H2O [inside] + ATP [inside] + LACT [outside] => ADP [inside] + Phosphate [inside] + H+ [inside] + LACT [inside] (rxn05598)
Predicted rhamnose oligosaccharide ABC transport system, substrate-binding component
  H2O [inside] + ATP [inside] + Maltose [outside] => ADP [inside] + Phosphate [inside] + H+ [inside] + Maltose [inside] (rxn05170)
  H2O [inside] + ATP [inside] + LACT [outside] => ADP [inside] + Phosphate [inside] + H+ [inside] + LACT [inside] (rxn05598)
L-rhamnose-proton symporter
  H+ [outside] + L-Rhamnose [outside] <=> H+ [inside] + L-Rhamnose [inside] (rxn05646)

Class: Carbohydrates > Monosaccharides